MNXR150264: reaction in the MetaNetX namespace

Reaction: (E)-4-coumarate = 3,4-dihydroxybenzaldehyde
Not balanced or not checked.
Compounds:
- (E)-4-coumarate (MNXM1370019; chebi:12876), C9H7O3, charge -1, SMILES O=C([O-])/C=C/C1=CC=C(O)C=C1
- 3,4-dihydroxybenzaldehyde (MNXM2779; chebi:50205), C7H6O3, charge 0, SMILES O=CC1=CC=C(O)C(O)=C1

The same reaction in each source database:
- KEGG R08435: 4-Coumarate <=> 3,4-Dihydroxybenzaldehyde
